EC 6.6.1.1, magnesium chelatase (SABIO-RK enzyme)
Other names: Mg-protoporphyrin IX magnesium-lyase; protoporphyrin IX magnesium-chelatase; protoporphyrin IX Mg-chelatase; magnesium-protoporphyrin IX chelatase; magnesium-protoporphyrin chelatase; magnesium-chelatase; Mg-chelatase; Mg-protoporphyrin IX magnesio-lyase
Class: Ligases > Forming nitrogen-D-metal bonds > Forming coordination complexes

Reactions measured:
- ATP + H2O + Mg2+ + Protoporphyrin <-> ADP + Phosphate + 2 H+ + Magnesium protoporphyrin
- ATP + H2O <-> ADP + Phosphate